A biotransformation pathway from the EAWAG-SOIL package
In the aerobic degradation study of Smith-Drake.J.K., et al., 2007 conducted at 20 oC up to two major metabolite peaks (concentrations > 10 % AR) were identified in the full mass balance studies conducted with XDE-175-J as N-demethyl-J and Ndemethyl- N-nitroso-J. An additional non-transient minor metabolite which occurred at a maximum concentration of 8.9 % AR was also identified, as N-succinyl-J, as it occurred at concentrations greater than 5 % AR on consecutive sampling occasions. For studies conducted with XDE-175-L three major metabolites were identified in aerobic soil degradation studies as N-demethyl-L, N-demethyl-N-nitroso-L and Nsuccinyl- L. All three occurred at concentrations > 10 % AR. In the study of Yoder, et al. 2005, because it was conducted to US guidelines only metabolites which occurred at concentrations > 10 % AR were identified. Consequently only the N-demethyl-J and N-demethyl-L metabolites were characterised in this study. However, the number of metabolites which occurred in any sample at concentrations < 2 % AR, between 2 and 5 % AR and between 5 and 10 % AR was quoted. Up to four unidentified metabolites were observed at concentrations > 5 % AR at any one time-point, and on several occasions unidentified metabolites were observed at consecutive time-points. Since retention times are not quoted for any of these unidentified metabolites, from the information supplied in the report it is not possible to say whether any of these additional metabolites should have been characterised according to EU guidelines. The applicant states that the samples were discarded upon study finalisation and that therefore no further analysis is possible. The RMS considers that this is unfortunate, but that a fully acceptable route of degradation study has been supplied by the applicant. The study of Yoder et al. 2005 therefore has to be considered as supportive in this regard. However contrary to the Applicants opinion the RMS considers that otherwise the study was conducted in an appropriate manner and that the remaining end-points from it are appropriate for use in subsequent risk assessments. Unextracted radioactivity and 14CO2 were characterised in both studies. Mineralisation increased during the course of the experiments performed with all 8 soils for XDE- 175-J. The maximum concentration of 14CO2 observed at 125 – 127 d was 19.1 % AR for the Slagle loam soil, however this result was much higher than for the remaining seven soils where the range was 0.4 – 2.3 % AR at the same time-point. In the four soils where the study was conducted for longer, concentrations continued to increase until study termination reaching a maximum of 35.2 % AR in the Slagle Loam and 7.7 – 7.8 otherwise (276 – 366 days). A similar effect was observed for the experiments conducted with XDE-175-L, where the maximum concentrations at 123 – 127d were 23.7 % AR in the Slagle Loam but 1.2 – 8.0 % AR otherwise. Maximum observed unextracted radioactivity concentrations for either XDE-175-J or XDE-175-L were 4.6 – 35.6 % AR at 123 – 127 d.

Pathway: Spinetoram (enviPath, EAWAG-SOIL).